Spinal stenosis
KEGG disease H01711
Category: Musculoskeletal disease

Spinal stenosis is an abnormal narrowing of the spinal canal that mainly occurs in the cervical and lumbar regions. Cervical stenosis presents with axial neck pain, radiculopathy, myelopathy, or a combination of these presentations. Axial pain refers to pain that occurs along the spinal column, while radiculopathy refers to complaints in a dermatomal or myotomal distribution often occurring in the arms. Patients may complain of numbness, pain or loss of function. Myelopathy refers to a cluster of complaints and findings due to intrinsic damage to the spinal cord itself. Patients might report numbness, coordination and gait issues, grip weakness and bowel and bladder complaint. Lumbar spinal stenosis is a major cause of pain and functional disability for the elderly. Neurogenic claudication symptoms are a hallmark of lumbar spinal stenosis, where patients develop low back or leg pain when walking or standing that is relieved by sitting or lumbar flexion. The treatment of lumbar spinal stenosis generally begins with conservative management such as physical therapy, home exercise programs, and oral analgesics. Once these therapies fail, patients commonly move forward with interventional pain treatment options such as epidural steroid injections (ESIs), nerve block, or surgery as the next step. Coexisting lumbar and cervical stenosis (tandem spinal stenosis) is an infrequent presentation with mixed presentation of upper motor neuron and lower motor neuron signs. But very few reports of tandem spinal stenosis are available.

Classification
  Human diseases > Musculoskeletal diseases > Skeletal diseases
  Human diseases in ICD-11 classification > 15 Diseases of the musculoskeletal system or connective tissue > Conditions associated with the spine > Degenerative condition of spine > FA82  Spinal stenosis

Cross-references
  ICD-11: FA82
  ICD-10: M48.0
  MeSH: D013130
  OMIM: 152550

References
  Todd AG. Cervical spine: degenerative conditions. Curr Rev Musculoskelet Med 4:168-74 (2011) doi:10.1007/s12178-011-9099-2
  Benyamin RM et al. MILD(R) Is an Effective Treatment for Lumbar Spinal Stenosis with Neurogenic Claudication: MiDAS ENCORE Randomized Controlled Trial. Pain Physician 19:229-42 (2016)
  Krishnan A et al. Coexisting lumbar and cervical stenosis (tandem spinal stenosis): an infrequent presentation. Retrospective analysis of single-stage surgery (53 cases). Eur Spine J 23:64-73 (2014) doi:10.1007/s00586-013-2868-4
  Tran DQ et al. Lumbar spinal stenosis: a brief review of the nonsurgical management. Can J Anaesth 57:694-703 (2010) PMID:20428988 [drug]
